Organism: Psychrobacter cryohalolentis (strain ATCC BAA-1226 / DSM 17306 / VKM B-2378 / K5)

Sub-pathway: D-glyceraldehyde 3-phosphate and glycerone phosphate from D-glucose
Step 2 of 4: Glucose-6-phosphate isomerase, gene pgi (Pcryo_0118), UniProt Q1QEK1, EC 5.3.1.9
  alpha-D-glucose 6-phosphate = beta-D-fructose 6-phosphate [RHEA:11816]
  Location: Cytoplasm
  Evidence for the pathway: by sequence model

Sub-pathway: D-glyceraldehyde 3-phosphate from glycerone phosphate
Step 1 of 1: Triosephosphate isomerase, gene tpiA (Pcryo_0070), UniProt Q1QEP9, EC 5.3.1.1
  D-glyceraldehyde 3-phosphate = dihydroxyacetone phosphate [RHEA:18585]
  Location: Cytoplasm
  Evidence for the pathway: by sequence model

Sub-pathway: pyruvate from D-glyceraldehyde 3-phosphate
Step 2 of 5: Phosphoglycerate kinase, gene pgk (Pcryo_0681), UniProt Q1QCY9, EC 2.7.2.3
  (2R)-3-phosphoglycerate + ATP = (2R)-3-phospho-glyceroyl phosphate + ADP [RHEA:14801]
  Location: Cytoplasm
  Evidence for the pathway: by sequence model
Step 4 of 5: Enolase, gene eno (Pcryo_1870), UniProt Q1Q9K6, EC 4.2.1.11
  (2R)-2-phosphoglycerate = phosphoenolpyruvate + H2O [RHEA:10164]
  Cofactors: Mg(2+)
  Location: Cytoplasm. Secreted. Cell surface
  Evidence for the pathway: by sequence model

Pathway: glycolysis (carbohydrate degradation) in Psychrobacter cryohalolentis (strain ATCC BAA-1226 / DSM 17306 / VKM B-2378 / K5).
